Glycerophospholipid Metabolism in Homo sapiens
Subsystem of Bordbar2011_TissueSpecific-Myocyte_MetablicNetwork (BioModels MODEL1111070002), a genome-scale metabolic model of Homo sapiens. It holds 3 reactions and 5 genes.

- ATP + Glycerol => ADP + sn-Glycerol 3-phosphate + H+ in the cytoplasm. glycerol kinase (EC 2.7.1.30), encoded by NM_000167.3 or NM_203391.1.
- sn-Glycerol 3-phosphate + Nicotinamide adenine dinucleotide <=> Dihydroxyacetone phosphate + H+ + Nicotinamide adenine dinucleotide - reduced in the cytoplasm. glycerol-3-phosphate dehydrogenase (NAD) (EC 1.1.1.8, 1.1.1.94), encoded by NM_005276.2.
- sn-Glycerol 3-phosphate [cytoplasm] + FAD [mitochondrion] => Dihydroxyacetone phosphate [cytoplasm] + FADH2 [mitochondrion]. glycerol-3-phosphate dehydrogenase (FAD), mitochondrial, encoded by NM_000408.2 or NM_001083112.1.